A glycan

[Properties]
* Mass: 1388.3 (Asn)
* Composition: (Gal)1 (GlcNAc)3 (LFuc)2 (Man)2 (Asn)1

Name of this glycan: (Gal)1 (GlcNAc)3 (LFuc)2 (Man)2 (Asn)1
KEGG glycan G04957

[Cross-references]
* CCSD
* GlyTouCan: G19499ZH
* JCGGDB: JCGG-STR029185
